Pathway figure: Targeting Fas in osteoresorptive disorders
Paper: Targeting Fas in osteoresorptive disorders. Natasa Kovacic, et al. Expert Opin Ther Targets. ;14(10):1121-1134. PMC3035871, F2
Candidate Homo sapiens genes, from OCR of the figure and alias matching: BMP2, EPHB4, SYK, SMAD1, SMAD4, RHOA, RUNX2, ATF4, NFATC1, JUN, FOS, LRP5
Candidate Mus musculus genes, from OCR of the figure and alias matching: Fasl, Ephb4, Fas, ap, Apk, Syk, Smad1, Smad4, Rhoa, Runx2, Nfatc1, Jun, Fos, Lrp5

Caption: Osteoblast differentiation is induced by several receptors, and leads to the activation of osteoblast transcription factors, including runt-related transcription factor 2 (Runx2), osterix, and Dlx5. Transforming growth factor-β (TGFβ) superfamily members (including bone morphogenetic proteins, BMPs) signal via serine/threonine receptor kinases and phosphorylation of Smad molecules. Phosphorylated Smads bind with the common Smad4 and forming a trimeric structure which is translocated to the nucleus, where they induce transcription of osteoblast genes. TGFβ superfamiliy receptors also signal through mitogen activated protein kinase (MAPK) pathways. Fibroblast growth factor (FGF) receptor signals through cytoplasmatic parts possessing tyrosine kinase domains, activated upon conformational changes induced by ligand binding. They phophorylate and activate MAPK and protein kinase C (PKC).Wnt ligand binds to a frizzled (FZZ)/low density lipoprotein receptor related protein (LRP) complex, activating the intracellular protein dishevelled (DSH). DSH inhibits the activity of complex protein structure which transports β-catenin to the proteasome, and results in β-catenin accumulation in the cytosol. β-catenin is then translocated to the nucleus where it regulates transcription.Ephrin (Eph) B4 is expressed on osteoblasts and signals through RhoA GTPase, while EphB2 expressed on osteoclasts signals through PDZ proteins. Interaction of EphB2 and EphB4 couples bone resorption to formation.Osteoclast differentiation is driven by several transcription factors, including nuclear factor of activated T-cells (NFATc1), Jun and Fos proteins, and NFκB. Receptor activator of nuclear factor (NF) κB (RANK) is a receptor from the tumor necrosis factor receptor (TNFR) superfamily, which is essential for osteoclastogenesis. Binding of its ligand (RANKL) activates various signaling pathways including NFκB, MAPK, c-Jun amino-terminal kinase (JNK), phospholipase Cγ (PLCγ), and phosphatidyl-inositol-3-kinase (PI3K). PI3K signaling links the RANK signaling pathway to the Akt proliferation and survival pathway. Binding of monocyte–colony stimulating factor (M-CSF) to its receptor (c-Fms) is essential for proliferation and survival of osteoclast precursors, and signals via PI3K/Akt and ERK. Additionally, signaling through the immunoglobulin (Ig)-like receptor, involving DAP12 protein or FcRγ activates PLCγ, and induces calcium release, and transcription of osteoclast genes via calmodulin (CaM) and calcineurin.Yellow arrows point to the components of osteoblast and osteoclast differentiation pathways, which are proposed to be regulated by Fas signaling.
